BAX: innate immunity interactions
Curated in InnateDB. Organism: Homo sapiens.

BAX and BAD physically associate with BCL2L1 (physical association; BAD DNA, BAX DNA). anti tag coimmunoprecipitation, epithelial cell, melanoma cell line, PMID 22705850
BAX and BAK1 physically associate with BCL2L1 (physical association; BAX DNA). anti tag coimmunoprecipitation, epithelial cell, melanoma cell line, PMID 22705850
BAX physically associates with BCL2 (physical association; BCL2 DNA, BAX DNA). anti tag coimmunoprecipitation, epithelial cell, melanoma cell line, PMID 22705850
BCL2L1 physically associates with BAX (physical association; BAX DNA). anti tag coimmunoprecipitation, melanoma cell line, PMID 22705850
E2F1 physically asssociates with BAX promoter (physical association; BAX DNA). chromatin immunoprecipitation assay, epithelial cell, osteosarcoma cell line, PMID 22480684
PTGS2 physically associates with BAX promoter (physical association; BAX DNA). chromatin immunoprecipitation assay, epithelial cell, ovary adenocarcinoma cell line, PMID 21187340
RUNX1 physically associates with BAX promoter (physical association; RUNX1 DNA, BAX DNA). chromatin immunoprecipitation assay, epithelial cell, colorectal cancer cell line, PMID 23148227
TP53 physically associates with BAX promoter (physical association; BAX DNA). chromatin immunoprecipitation assay, epithelial cell of lung, lung adenocarcinoma cell line, PMID 20567883
TP53 physically associates with BAX promoter (physical association; BAX DNA). chromatin immunoprecipitation assay, epithelial cell, colorectal cancer cell line, PMID 23148227
TP53 physically associates with BAX promoter (physical association; BAX DNA). chromatin immunoprecipitation assay, epithelial cell, osteosarcoma cell line, PMID 22480684
TP53 physically associates with BAX promoter (physical association; BAX DNA). chromatin immunoprecipitation assay, hepatocyte, hepatoma cell line, PMID 19901969